DDX25
Organism: Homo sapiens
Identifier: Q9UHL0
Protein name: ATP-dependent RNA helicase DDX25

Regulation collected from pathway and interaction resources:
- PRKACA (cAMP-dependent protein kinase catalytic subunit alpha) acts on DDX25 [PhosphoSite; PMID 31040297]
- Signalling regulators without a cited paper, each activates DDX25: CAMKK1, CDK4, FRK, RPS6KA2, SRPK2 [Wang]; EPHB2, MAPK1 [KEGG]; TBK1 [PhosphoNetworks, Wang]
- Phosphorylation at Thr239 by PRKACA [PhosphoSite]
- Binding partners, no direction known: ATP2A1 [KEGG]; CCND1 [KEGG]; CTNNB1 [KEGG]; DSC1 [KEGG]; GATA4 [KEGG]; HIF1A [KEGG]; MYC [KEGG]; MYH6 [KEGG]; PLB1 [KEGG]; PLN [KEGG]; RCAN1 [KEGG]; RCN1 [KEGG]; SETD2 [KEGG]; WNT4 [KEGG]

Intercellular roles and location: intracellular